Alterations of Central Liver Metabolism of Pediatric Patients with Non-Alcoholic Fatty Liver Disease
Alterations of Central Liver Metabolism of Pediatric Patients with Non-Alcoholic Fatty Liver Disease. Nikolaus Berndt, et al. Int J Mol Sci. 2022 Oct;23(19):11072. PMC9570193, F8

Schematic model representation. Reactions and transport processes between compartments are symbolized by arrows. Single pathways as defined in biochemical textbooks are numbered and highlighted by different coloring: (1) glycogen metabolism, (2) fructose metabolism, (3) galactose metabolism, (4) glycolysis, (5) gluconeogenesis, (6) oxidative pentose phosphate pathway, (7) non-oxidative pentose phosphate pathway, (8) fatty acid synthesis, (9) triglyceride synthesis, (10) synthesis and degradation of lipid droplets and synthesis of VLDL lipoprotein, (11) cholesterol synthesis, (12) tricarbonic acid cycle, (13) respiratory chain and oxidative phosphorylation, (14) β-oxidation of fatty acids, (15) urea cycle, (16) ethanol metabolism, (17) ketone body synthesis, (18) glutamine metabolism, (19) serine utilization, and (20) alanine utilization. Lipid droplet synthesis and degradation pathways include de novo synthesis of lipid droplets, lipid droplet filling, lipid droplet growth and fusion as well as lipid droplet degradation in dependence on regulatory surface proteins []. Small cylinders and cubes symbolize ion channels and ion transporters. Double arrows indicate reversible reactions, which may proceed in both directions according to the value of the thermodynamic equilibrium constant and cellular concentrations of their reactants. Reactions are labeled by the short names of the catalyzing enzyme or membrane transporter given in the small boxes attached to the reactions arrow. Red boxes indicate enzymes that are regulated by hormone-dependent reversible phosphorylation. Metabolites are denoted by their short names. Full names of metabolites and kinetic rate laws of reaction rates are outlined in Berndt et al. [] and Wallstab et al. []. The figure was adapted from of reference [] by updating and rearranging pathways (9)–(11) (http://creativecommons.org/licenses/by/4.0/).

Text mining of the figure suggests these Homo sapiens genes: GAL, GLA, CA1, CLU, MAL, GIP, GRAP, CIT, MALL, RPE, LPA, MOS, MAG, MVD, ADA, AN, HAL, INS
